Organism: Cytophaga hutchinsonii (strain ATCC 33406 / DSM 1761 / CIP 103989 / NBRC 15051 / NCIMB 9469 / D465)

Sub-pathway: pyridoxine 5'-phosphate from D-erythrose 4-phosphate
Step 5 of 5: Pyridoxine 5'-phosphate synthase, gene pdxJ (CHU_3403), UniProt Q11PM4, EC 2.6.99.2
  3-amino-2-oxopropyl phosphate + 1-deoxy-D-xylulose 5-phosphate = pyridoxine 5'-phosphate + phosphate + 2 H2O + H(+) [RHEA:15265]
  Location: Cytoplasm
  Evidence for the pathway: by sequence model

Pathway: pyridoxine 5'-phosphate biosynthesis (cofactor biosynthesis) in Cytophaga hutchinsonii (strain ATCC 33406 / DSM 1761 / CIP 103989 / NBRC 15051 / NCIMB 9469 / D465).
